Ethanolamine degradation in Escherichia coli O157:H7

Class: Amine and polyamine degradation

Member: Ethanolamine ammonia-lyase large subunit, gene eutB (Z3706), UniProt P0AEJ7, EC 4.3.1.7
  ethanolamine = acetaldehyde + NH4(+) [RHEA:15313]
  Cofactors: adenosylcob(III)alamin
  Location: Bacterial microcompartment
  Evidence for the pathway: by sequence model
Member: Ethanolamine ammonia-lyase small subunit, gene eutC (Z3705), UniProt Q8XEH3, EC 4.3.1.7
  ethanolamine = acetaldehyde + NH4(+) [RHEA:15313]
  Cofactors: adenosylcob(III)alamin
  Location: Bacterial microcompartment
  Function: Catalyzes the deamination of various vicinal amino-alcohols to oxo compounds. Allows this organism to utilize ethanolamine as the sole source of nitrogen and carbon in the presence of external vitamin B12.
  Evidence for the pathway: by sequence model
